4-nitrobenzaldehyde (cpd24694) in ModelSEED biochemistry

formula C7H5NO3, charge 0, mass 151.0; SMILES O=Cc1ccc([N+](=O)[O-])cc1; InChIKey BXRFQSNOROATLV-UHFFFAOYSA-N

Synonyms: 4NBZ; p-nitrobenzaldehyde

MetaCyc CPD-703; ChEBI 66926

Formed in:
- Acceptor + 4-nitrobenzyl alcohol <=> 4-nitrobenzaldehyde + Donor-H2 (rxn20712, EC 1.1.99.-)
- O2 + 4-nitrobenzyl alcohol => H2O2 + 4-nitrobenzaldehyde (rxn48348)
Consumed in:
- H2O + NAD + 4-nitrobenzaldehyde <=> NADH + 2 H+ + 4-Nitrobenzoic acid (rxn20713, EC 1.2.1.29)
- NADPH + H+ + 4-nitrobenzaldehyde <=> NADP + 4-nitrobenzyl alcohol (rxn26123, EC 1.1.1.91)